UDP-N-acetylmuramoyl-L-alanyl-D-gamma-glutamyl-meso-2,6-diaminopimelate-D-alanine (cpd15579) in ModelSEED biochemistry

formula C38H56N8O27P2, charge -4, mass 1118.0

BiGG um4p

Formed in:
- ATP + UDP-MurNAc + L-alanine-D-glutamate-meso-2,6-diaminoheptanedioate-D-alanine <=> ADP + Phosphate + H+ + UDP-N-acetylmuramoyl-L-alanyl-D-gamma-glutamyl-meso-2,6-diaminopimelate-D-alanine (rxn09360)
Consumed in:
- H2O + UDP-N-acetylmuramoyl-L-alanyl-D-gamma-glutamyl-meso-2,6-diaminopimelate-D-alanine <=> D-Alanine + UDP-N-acetylmuramoyl-L-alanyl-D-gamma-glutamyl-meso-2-6-diaminopimelate (rxn09359)